By reducing Ca2+ influx and, consequently [Ca2+]c, L-type VACCs blockers should reduce secretion
Pharmacological implications of the Ca2+/cAMP signaling interaction: from risk for antihypertensive therapy to potential beneficial for neurological and psychiatric disorders. Afonso Caricati-Neto, et al. Pharmacol Res Perspect. 2015 Oct;3(5):e00181. PMC4618650, Figure 2

(A) By reducing Ca2+ influx and, consequently [Ca2+]c, L-type VACCs blockers should reduce secretion. (B) However, the reduction in Ca2+ entry through L-type VACCs blockers by verapamil or nifedipine may activate the Ca2+–sensitive ACs, thereby causing the activation of the cAMP pathway – Ca2+ release from the ER. Thus, in this model we have two “antagonistic forces” driven by Ca2+ entry and cAMP: the channel component (fast activity) and the component of the signaling pathway (slow activity). (C) The “calcium paradox” implies a presynaptic/neuroendocrine cell reduction in Ca2+ entry produced by the low verapamil concentrations, removal of Ca2+-dependent inhibition of ACs colocalized with L-type VACCs, augmented cAMP, increased ER Ca2+ release via RyR (inhibited by thapsigargin) and enhanced release of secretory vesicle. (Fluorescence images extracted from Bergantin et al. () Cell Calcium - http://www.sciencedirect.com/science/article/pii/S0143416013000894). (In accordance with “author use” - Reuse of portions or extracts from the article in other works - http://www.elsevier.com/journal-authors/author-rights-and-responsibilities#author-use).
